Curated chemical-gene interactions, Comparative Toxicogenomics Database (part 55 of 110)
Organism: Homo sapiens

- [NOG protein co-treated with trichostatin A co-treated with the compound co-treated with 4-(5-benzo(1,3)dioxol-5-yl-4-pyridin-2-yl-1H-imidazol-2-yl)benzamide] results in decreased expression of MAP6 mRNA (PMID 27188386)
- [NOG protein co-treated with Valproic Acid co-treated with the compound co-treated with 4-(5-benzo(1,3)dioxol-5-yl-4-pyridin-2-yl-1H-imidazol-2-yl)benzamide] results in decreased expression of MAP6 mRNA (PMID 27188386)
- [NOG protein co-treated with mercuric bromide co-treated with the compound co-treated with 4-(5-benzo(1,3)dioxol-5-yl-4-pyridin-2-yl-1H-imidazol-2-yl)benzamide] results in decreased expression of MAP7 mRNA (PMID 27188386)
- [NOG protein co-treated with p-Chloromercuribenzoic Acid co-treated with the compound co-treated with 4-(5-benzo(1,3)dioxol-5-yl-4-pyridin-2-yl-1H-imidazol-2-yl)benzamide] results in decreased expression of MAP7 mRNA (PMID 27188386)
- [NOG protein co-treated with Phenylmercuric Acetate co-treated with the compound co-treated with 4-(5-benzo(1,3)dioxol-5-yl-4-pyridin-2-yl-1H-imidazol-2-yl)benzamide] results in decreased expression of MAP7 mRNA (PMID 27188386)
- [NOG protein co-treated with trichostatin A co-treated with the compound co-treated with 4-(5-benzo(1,3)dioxol-5-yl-4-pyridin-2-yl-1H-imidazol-2-yl)benzamide] results in decreased expression of MAP7 mRNA (PMID 27188386)
- [NOG protein co-treated with belinostat co-treated with the compound co-treated with 4-(5-benzo(1,3)dioxol-5-yl-4-pyridin-2-yl-1H-imidazol-2-yl)benzamide] results in decreased expression of MAP7D2 mRNA (PMID 27188386)
- [NOG protein co-treated with Panobinostat co-treated with the compound co-treated with 4-(5-benzo(1,3)dioxol-5-yl-4-pyridin-2-yl-1H-imidazol-2-yl)benzamide] results in decreased expression of MAP7D2 mRNA (PMID 27188386)
- [NOG protein co-treated with Valproic Acid co-treated with the compound co-treated with 4-(5-benzo(1,3)dioxol-5-yl-4-pyridin-2-yl-1H-imidazol-2-yl)benzamide] results in increased expression of MAP7D2 mRNA (PMID 27188386)
- [NOG protein co-treated with trichostatin A co-treated with the compound co-treated with 4-(5-benzo(1,3)dioxol-5-yl-4-pyridin-2-yl-1H-imidazol-2-yl)benzamide] results in decreased expression of MAP9 mRNA (PMID 27188386)
- 4-(4-fluorophenyl)-2-(4-hydroxyphenyl)-5-(4-pyridyl)imidazole inhibits the reaction [the compound results in decreased phosphorylation of MAPK1 protein] (PMID 31900833)
- Acetylcysteine inhibits the reaction [the compound results in decreased phosphorylation of MAPK1 protein] (PMID 31900833)
- [NOG protein co-treated with entinostat co-treated with the compound co-treated with 4-(5-benzo(1,3)dioxol-5-yl-4-pyridin-2-yl-1H-imidazol-2-yl)benzamide] results in decreased expression of MAPK10 mRNA (PMID 27188386)
- [NOG protein co-treated with mercuric bromide co-treated with the compound co-treated with 4-(5-benzo(1,3)dioxol-5-yl-4-pyridin-2-yl-1H-imidazol-2-yl)benzamide] results in decreased expression of MAPK10 mRNA (PMID 27188386)
- [NOG protein co-treated with Panobinostat co-treated with the compound co-treated with 4-(5-benzo(1,3)dioxol-5-yl-4-pyridin-2-yl-1H-imidazol-2-yl)benzamide] results in decreased expression of MAPK10 mRNA (PMID 27188386)
- [NOG protein co-treated with Phenylmercuric Acetate co-treated with the compound co-treated with 4-(5-benzo(1,3)dioxol-5-yl-4-pyridin-2-yl-1H-imidazol-2-yl)benzamide] results in decreased expression of MAPK10 mRNA (PMID 27188386)
- [NOG protein co-treated with trichostatin A co-treated with the compound co-treated with 4-(5-benzo(1,3)dioxol-5-yl-4-pyridin-2-yl-1H-imidazol-2-yl)benzamide] results in decreased expression of MAPK10 mRNA (PMID 27188386)
- [NOG protein co-treated with trichostatin A co-treated with the compound co-treated with 4-(5-benzo(1,3)dioxol-5-yl-4-pyridin-2-yl-1H-imidazol-2-yl)benzamide] results in decreased expression of MAPK12 mRNA (PMID 27188386)
- [NOG protein co-treated with Vorinostat co-treated with the compound co-treated with 4-(5-benzo(1,3)dioxol-5-yl-4-pyridin-2-yl-1H-imidazol-2-yl)benzamide] results in decreased expression of MAPK12 mRNA (PMID 27188386)
- [NOG protein co-treated with entinostat co-treated with the compound co-treated with 4-(5-benzo(1,3)dioxol-5-yl-4-pyridin-2-yl-1H-imidazol-2-yl)benzamide] results in increased expression of MAPK13 mRNA (PMID 27188386)
- [NOG protein co-treated with Panobinostat co-treated with the compound co-treated with 4-(5-benzo(1,3)dioxol-5-yl-4-pyridin-2-yl-1H-imidazol-2-yl)benzamide] results in increased expression of MAPK13 mRNA (PMID 27188386)
- [NOG protein co-treated with Valproic Acid co-treated with the compound co-treated with 4-(5-benzo(1,3)dioxol-5-yl-4-pyridin-2-yl-1H-imidazol-2-yl)benzamide] results in increased expression of MAPK13 mRNA (PMID 27188386)
- 4-(4-fluorophenyl)-2-(4-hydroxyphenyl)-5-(4-pyridyl)imidazole inhibits the reaction [the compound results in decreased phosphorylation of MAPK3 protein] (PMID 31900833)
- Acetylcysteine inhibits the reaction [the compound results in decreased phosphorylation of MAPK3 protein] (PMID 31900833)
- [NOG protein co-treated with trichostatin A co-treated with the compound co-treated with 4-(5-benzo(1,3)dioxol-5-yl-4-pyridin-2-yl-1H-imidazol-2-yl)benzamide] results in decreased expression of MAPK8 mRNA (PMID 27188386)
- [NOG protein co-treated with Valproic Acid co-treated with the compound co-treated with 4-(5-benzo(1,3)dioxol-5-yl-4-pyridin-2-yl-1H-imidazol-2-yl)benzamide] results in decreased expression of MAPK8 mRNA (PMID 27188386)
- [NOG protein co-treated with Valproic Acid co-treated with the compound co-treated with 4-(5-benzo(1,3)dioxol-5-yl-4-pyridin-2-yl-1H-imidazol-2-yl)benzamide] results in increased expression of MAPKAP1 mRNA (PMID 27188386)
- [NOG protein co-treated with entinostat co-treated with the compound co-treated with 4-(5-benzo(1,3)dioxol-5-yl-4-pyridin-2-yl-1H-imidazol-2-yl)benzamide] results in decreased expression of MAPRE2 mRNA (PMID 27188386)
- the compound inhibits the reaction [Sertraline results in decreased expression of and results in decreased cleavage of MAPT protein] (PMID 33124469)
- [NOG protein co-treated with Valproic Acid co-treated with the compound co-treated with 4-(5-benzo(1,3)dioxol-5-yl-4-pyridin-2-yl-1H-imidazol-2-yl)benzamide] results in increased expression of MAPT mRNA (PMID 27188386)
- [NOG protein co-treated with p-Chloromercuribenzoic Acid co-treated with the compound co-treated with 4-(5-benzo(1,3)dioxol-5-yl-4-pyridin-2-yl-1H-imidazol-2-yl)benzamide] results in decreased expression of MARCHF1 mRNA (PMID 27188386)
- [NOG protein co-treated with entinostat co-treated with the compound co-treated with 4-(5-benzo(1,3)dioxol-5-yl-4-pyridin-2-yl-1H-imidazol-2-yl)benzamide] results in increased expression of MARCHF3 mRNA (PMID 27188386)
- [NOG protein co-treated with Phenylmercuric Acetate co-treated with the compound co-treated with 4-(5-benzo(1,3)dioxol-5-yl-4-pyridin-2-yl-1H-imidazol-2-yl)benzamide] results in decreased expression of MARCHF3 mRNA (PMID 27188386)
- [NOG protein co-treated with Phenylmercuric Acetate co-treated with the compound co-treated with 4-(5-benzo(1,3)dioxol-5-yl-4-pyridin-2-yl-1H-imidazol-2-yl)benzamide] results in decreased expression of MARK4 mRNA (PMID 27188386)
- [NOG protein co-treated with p-Chloromercuribenzoic Acid co-treated with the compound co-treated with 4-(5-benzo(1,3)dioxol-5-yl-4-pyridin-2-yl-1H-imidazol-2-yl)benzamide] results in increased expression of MARS1 mRNA (PMID 27188386)
- [NOG protein co-treated with Valproic Acid co-treated with the compound co-treated with 4-(5-benzo(1,3)dioxol-5-yl-4-pyridin-2-yl-1H-imidazol-2-yl)benzamide] results in decreased expression of MARVELD1 mRNA (PMID 27188386)
- [NOG protein co-treated with methylmercuric chloride co-treated with the compound co-treated with 4-(5-benzo(1,3)dioxol-5-yl-4-pyridin-2-yl-1H-imidazol-2-yl)benzamide] results in increased expression of MARVELD2 mRNA (PMID 27188386)
- [NOG protein co-treated with entinostat co-treated with the compound co-treated with 4-(5-benzo(1,3)dioxol-5-yl-4-pyridin-2-yl-1H-imidazol-2-yl)benzamide] results in increased expression of MARVELD3 mRNA (PMID 27188386)
- [NOG protein co-treated with mercuric bromide co-treated with the compound co-treated with 4-(5-benzo(1,3)dioxol-5-yl-4-pyridin-2-yl-1H-imidazol-2-yl)benzamide] results in increased expression of MARVELD3 mRNA (PMID 27188386)
- [NOG protein co-treated with p-Chloromercuribenzoic Acid co-treated with the compound co-treated with 4-(5-benzo(1,3)dioxol-5-yl-4-pyridin-2-yl-1H-imidazol-2-yl)benzamide] results in increased expression of MARVELD3 mRNA (PMID 27188386)
- [NOG protein co-treated with Phenylmercuric Acetate co-treated with the compound co-treated with 4-(5-benzo(1,3)dioxol-5-yl-4-pyridin-2-yl-1H-imidazol-2-yl)benzamide] results in increased expression of MARVELD3 mRNA (PMID 27188386)
- [NOG protein co-treated with Valproic Acid co-treated with the compound co-treated with 4-(5-benzo(1,3)dioxol-5-yl-4-pyridin-2-yl-1H-imidazol-2-yl)benzamide] results in increased expression of MARVELD3 mRNA (PMID 27188386)
- [NOG protein co-treated with mercuric bromide co-treated with the compound co-treated with 4-(5-benzo(1,3)dioxol-5-yl-4-pyridin-2-yl-1H-imidazol-2-yl)benzamide] results in increased expression of MAST4 mRNA (PMID 27188386)
- [NOG protein co-treated with Phenylmercuric Acetate co-treated with the compound co-treated with 4-(5-benzo(1,3)dioxol-5-yl-4-pyridin-2-yl-1H-imidazol-2-yl)benzamide] results in increased expression of MAST4 mRNA (PMID 27188386)
- [NOG protein co-treated with Valproic Acid co-treated with the compound co-treated with 4-(5-benzo(1,3)dioxol-5-yl-4-pyridin-2-yl-1H-imidazol-2-yl)benzamide] results in increased expression of MAST4 mRNA (PMID 27188386)
- [NOG protein co-treated with Valproic Acid co-treated with the compound co-treated with 4-(5-benzo(1,3)dioxol-5-yl-4-pyridin-2-yl-1H-imidazol-2-yl)benzamide] results in increased expression of MATCAP2 mRNA (PMID 27188386)
- [NOG protein co-treated with p-Chloromercuribenzoic Acid co-treated with the compound co-treated with 4-(5-benzo(1,3)dioxol-5-yl-4-pyridin-2-yl-1H-imidazol-2-yl)benzamide] results in decreased expression of MATK mRNA (PMID 27188386)
- [NOG protein co-treated with Phenylmercuric Acetate co-treated with the compound co-treated with 4-(5-benzo(1,3)dioxol-5-yl-4-pyridin-2-yl-1H-imidazol-2-yl)benzamide] results in decreased expression of MATK mRNA (PMID 27188386)
- [NOG protein co-treated with entinostat co-treated with the compound co-treated with 4-(5-benzo(1,3)dioxol-5-yl-4-pyridin-2-yl-1H-imidazol-2-yl)benzamide] results in increased expression of MATN2 mRNA (PMID 27188386)
- [NOG protein co-treated with Phenylmercuric Acetate co-treated with the compound co-treated with 4-(5-benzo(1,3)dioxol-5-yl-4-pyridin-2-yl-1H-imidazol-2-yl)benzamide] results in increased expression of MATN2 mRNA (PMID 27188386)
- [NOG protein co-treated with entinostat co-treated with the compound co-treated with 4-(5-benzo(1,3)dioxol-5-yl-4-pyridin-2-yl-1H-imidazol-2-yl)benzamide] results in increased expression of MATN3 mRNA (PMID 27188386)
- [NOG protein co-treated with Valproic Acid co-treated with the compound co-treated with 4-(5-benzo(1,3)dioxol-5-yl-4-pyridin-2-yl-1H-imidazol-2-yl)benzamide] results in increased expression of MATN3 mRNA (PMID 27188386)
- [NOG protein co-treated with trichostatin A co-treated with the compound co-treated with 4-(5-benzo(1,3)dioxol-5-yl-4-pyridin-2-yl-1H-imidazol-2-yl)benzamide] results in decreased expression of MATR3 mRNA (PMID 27188386)
- [NOG protein co-treated with Valproic Acid co-treated with the compound co-treated with 4-(5-benzo(1,3)dioxol-5-yl-4-pyridin-2-yl-1H-imidazol-2-yl)benzamide] results in decreased expression of MAVS mRNA (PMID 27188386)
- [NOG protein co-treated with Valproic Acid co-treated with the compound co-treated with 4-(5-benzo(1,3)dioxol-5-yl-4-pyridin-2-yl-1H-imidazol-2-yl)benzamide] results in increased expression of MAX mRNA (PMID 27188386)
- [NOG protein co-treated with entinostat co-treated with the compound co-treated with 4-(5-benzo(1,3)dioxol-5-yl-4-pyridin-2-yl-1H-imidazol-2-yl)benzamide] results in increased expression of MB mRNA (PMID 27188386)
- [NOG protein co-treated with mercuric bromide co-treated with the compound co-treated with 4-(5-benzo(1,3)dioxol-5-yl-4-pyridin-2-yl-1H-imidazol-2-yl)benzamide] results in increased expression of MBD2 mRNA (PMID 27188386)
- [NOG protein co-treated with Phenylmercuric Acetate co-treated with the compound co-treated with 4-(5-benzo(1,3)dioxol-5-yl-4-pyridin-2-yl-1H-imidazol-2-yl)benzamide] results in increased expression of MBD2 mRNA (PMID 27188386)
- [NOG protein co-treated with Valproic Acid co-treated with the compound co-treated with 4-(5-benzo(1,3)dioxol-5-yl-4-pyridin-2-yl-1H-imidazol-2-yl)benzamide] results in increased expression of MBD2 mRNA (PMID 27188386)
- [NOG protein co-treated with Mercuric Chloride co-treated with the compound co-treated with 4-(5-benzo(1,3)dioxol-5-yl-4-pyridin-2-yl-1H-imidazol-2-yl)benzamide] results in increased expression of MBD4 mRNA (PMID 27188386)
- [NOG protein co-treated with entinostat co-treated with the compound co-treated with 4-(5-benzo(1,3)dioxol-5-yl-4-pyridin-2-yl-1H-imidazol-2-yl)benzamide] results in decreased expression of MBD5 mRNA (PMID 27188386)
- [NOG protein co-treated with trichostatin A co-treated with the compound co-treated with 4-(5-benzo(1,3)dioxol-5-yl-4-pyridin-2-yl-1H-imidazol-2-yl)benzamide] results in decreased expression of MBD5 mRNA (PMID 27188386)
- [NOG protein co-treated with Valproic Acid co-treated with the compound co-treated with 4-(5-benzo(1,3)dioxol-5-yl-4-pyridin-2-yl-1H-imidazol-2-yl)benzamide] results in decreased expression of MBD5 mRNA (PMID 27188386)
- [NOG protein co-treated with trichostatin A co-treated with the compound co-treated with 4-(5-benzo(1,3)dioxol-5-yl-4-pyridin-2-yl-1H-imidazol-2-yl)benzamide] results in decreased expression of MBIP mRNA (PMID 27188386)
- [NOG protein co-treated with Phenylmercuric Acetate co-treated with the compound co-treated with 4-(5-benzo(1,3)dioxol-5-yl-4-pyridin-2-yl-1H-imidazol-2-yl)benzamide] results in increased expression of MBNL1 mRNA (PMID 27188386)
- [NOG protein co-treated with trichostatin A co-treated with the compound co-treated with 4-(5-benzo(1,3)dioxol-5-yl-4-pyridin-2-yl-1H-imidazol-2-yl)benzamide] results in increased expression of MBNL1 mRNA (PMID 27188386)
- [NOG protein co-treated with Valproic Acid co-treated with the compound co-treated with 4-(5-benzo(1,3)dioxol-5-yl-4-pyridin-2-yl-1H-imidazol-2-yl)benzamide] results in increased expression of MBNL1 mRNA (PMID 27188386)
- [NOG protein co-treated with entinostat co-treated with the compound co-treated with 4-(5-benzo(1,3)dioxol-5-yl-4-pyridin-2-yl-1H-imidazol-2-yl)benzamide] results in decreased expression of MBNL2 mRNA (PMID 27188386)
- [NOG protein co-treated with Phenylmercuric Acetate co-treated with the compound co-treated with 4-(5-benzo(1,3)dioxol-5-yl-4-pyridin-2-yl-1H-imidazol-2-yl)benzamide] results in increased expression of MBNL2 mRNA (PMID 27188386)
- [NOG protein co-treated with trichostatin A co-treated with the compound co-treated with 4-(5-benzo(1,3)dioxol-5-yl-4-pyridin-2-yl-1H-imidazol-2-yl)benzamide] results in increased expression of MBNL2 mRNA (PMID 27188386)
- [NOG protein co-treated with Valproic Acid co-treated with the compound co-treated with 4-(5-benzo(1,3)dioxol-5-yl-4-pyridin-2-yl-1H-imidazol-2-yl)benzamide] results in increased expression of MBNL2 mRNA (PMID 27188386)
- [NOG protein co-treated with belinostat co-treated with the compound co-treated with 4-(5-benzo(1,3)dioxol-5-yl-4-pyridin-2-yl-1H-imidazol-2-yl)benzamide] results in increased expression of MBNL3 mRNA (PMID 27188386)
- [NOG protein co-treated with entinostat co-treated with the compound co-treated with 4-(5-benzo(1,3)dioxol-5-yl-4-pyridin-2-yl-1H-imidazol-2-yl)benzamide] results in increased expression of MBNL3 mRNA (PMID 27188386)
- [NOG protein co-treated with mercuric bromide co-treated with the compound co-treated with 4-(5-benzo(1,3)dioxol-5-yl-4-pyridin-2-yl-1H-imidazol-2-yl)benzamide] results in increased expression of MBNL3 mRNA (PMID 27188386)
- [NOG protein co-treated with Panobinostat co-treated with the compound co-treated with 4-(5-benzo(1,3)dioxol-5-yl-4-pyridin-2-yl-1H-imidazol-2-yl)benzamide] results in increased expression of MBNL3 mRNA (PMID 27188386)
- [NOG protein co-treated with Phenylmercuric Acetate co-treated with the compound co-treated with 4-(5-benzo(1,3)dioxol-5-yl-4-pyridin-2-yl-1H-imidazol-2-yl)benzamide] results in increased expression of MBNL3 mRNA (PMID 27188386)
- [NOG protein co-treated with trichostatin A co-treated with the compound co-treated with 4-(5-benzo(1,3)dioxol-5-yl-4-pyridin-2-yl-1H-imidazol-2-yl)benzamide] results in increased expression of MBNL3 mRNA (PMID 27188386)
- [NOG protein co-treated with Valproic Acid co-treated with the compound co-treated with 4-(5-benzo(1,3)dioxol-5-yl-4-pyridin-2-yl-1H-imidazol-2-yl)benzamide] results in increased expression of MBNL3 mRNA (PMID 27188386)
- [NOG protein co-treated with Vorinostat co-treated with the compound co-treated with 4-(5-benzo(1,3)dioxol-5-yl-4-pyridin-2-yl-1H-imidazol-2-yl)benzamide] results in increased expression of MBNL3 mRNA (PMID 27188386)
- [NOG protein co-treated with entinostat co-treated with the compound co-treated with 4-(5-benzo(1,3)dioxol-5-yl-4-pyridin-2-yl-1H-imidazol-2-yl)benzamide] results in increased expression of MBOAT1 mRNA (PMID 27188386)
- [NOG protein co-treated with mercuric bromide co-treated with the compound co-treated with 4-(5-benzo(1,3)dioxol-5-yl-4-pyridin-2-yl-1H-imidazol-2-yl)benzamide] results in increased expression of MBOAT1 mRNA (PMID 27188386)
- [NOG protein co-treated with Panobinostat co-treated with the compound co-treated with 4-(5-benzo(1,3)dioxol-5-yl-4-pyridin-2-yl-1H-imidazol-2-yl)benzamide] results in increased expression of MBOAT1 mRNA (PMID 27188386)
- [NOG protein co-treated with Phenylmercuric Acetate co-treated with the compound co-treated with 4-(5-benzo(1,3)dioxol-5-yl-4-pyridin-2-yl-1H-imidazol-2-yl)benzamide] results in increased expression of MBOAT1 mRNA (PMID 27188386)
- [NOG protein co-treated with Valproic Acid co-treated with the compound co-treated with 4-(5-benzo(1,3)dioxol-5-yl-4-pyridin-2-yl-1H-imidazol-2-yl)benzamide] results in increased expression of MBOAT1 mRNA (PMID 27188386)
- [NOG protein co-treated with Phenylmercuric Acetate co-treated with the compound co-treated with 4-(5-benzo(1,3)dioxol-5-yl-4-pyridin-2-yl-1H-imidazol-2-yl)benzamide] results in increased expression of MBP mRNA (PMID 27188386)
- [NOG protein co-treated with Valproic Acid co-treated with the compound co-treated with 4-(5-benzo(1,3)dioxol-5-yl-4-pyridin-2-yl-1H-imidazol-2-yl)benzamide] results in increased expression of MBP mRNA (PMID 27188386)
- [NOG protein co-treated with trichostatin A co-treated with the compound co-treated with 4-(5-benzo(1,3)dioxol-5-yl-4-pyridin-2-yl-1H-imidazol-2-yl)benzamide] results in decreased expression of MBTD1 mRNA (PMID 27188386)
- [NOG protein co-treated with Valproic Acid co-treated with the compound co-treated with 4-(5-benzo(1,3)dioxol-5-yl-4-pyridin-2-yl-1H-imidazol-2-yl)benzamide] results in decreased expression of MBTD1 mRNA (PMID 27188386)
- [NOG protein co-treated with Phenylmercuric Acetate co-treated with the compound co-treated with 4-(5-benzo(1,3)dioxol-5-yl-4-pyridin-2-yl-1H-imidazol-2-yl)benzamide] results in increased expression of MCAM mRNA (PMID 27188386)
- [NOG protein co-treated with entinostat co-treated with the compound co-treated with 4-(5-benzo(1,3)dioxol-5-yl-4-pyridin-2-yl-1H-imidazol-2-yl)benzamide] results in increased expression of MCC mRNA (PMID 27188386)
- [NOG protein co-treated with mercuric bromide co-treated with the compound co-treated with 4-(5-benzo(1,3)dioxol-5-yl-4-pyridin-2-yl-1H-imidazol-2-yl)benzamide] results in increased expression of MCC mRNA (PMID 27188386)
- [NOG protein co-treated with methylmercuric chloride co-treated with the compound co-treated with 4-(5-benzo(1,3)dioxol-5-yl-4-pyridin-2-yl-1H-imidazol-2-yl)benzamide] results in increased expression of MCC mRNA (PMID 27188386)
- [NOG protein co-treated with Panobinostat co-treated with the compound co-treated with 4-(5-benzo(1,3)dioxol-5-yl-4-pyridin-2-yl-1H-imidazol-2-yl)benzamide] results in increased expression of MCC mRNA (PMID 27188386)
- [NOG protein co-treated with p-Chloromercuribenzoic Acid co-treated with the compound co-treated with 4-(5-benzo(1,3)dioxol-5-yl-4-pyridin-2-yl-1H-imidazol-2-yl)benzamide] results in increased expression of MCC mRNA (PMID 27188386)
- [NOG protein co-treated with Phenylmercuric Acetate co-treated with the compound co-treated with 4-(5-benzo(1,3)dioxol-5-yl-4-pyridin-2-yl-1H-imidazol-2-yl)benzamide] results in increased expression of MCC mRNA (PMID 27188386)
- [NOG protein co-treated with trichostatin A co-treated with the compound co-treated with 4-(5-benzo(1,3)dioxol-5-yl-4-pyridin-2-yl-1H-imidazol-2-yl)benzamide] results in increased expression of MCC mRNA (PMID 27188386)
- [NOG protein co-treated with Valproic Acid co-treated with the compound co-treated with 4-(5-benzo(1,3)dioxol-5-yl-4-pyridin-2-yl-1H-imidazol-2-yl)benzamide] results in increased expression of MCC mRNA (PMID 27188386)
- [NOG protein co-treated with Vorinostat co-treated with the compound co-treated with 4-(5-benzo(1,3)dioxol-5-yl-4-pyridin-2-yl-1H-imidazol-2-yl)benzamide] results in increased expression of MCC mRNA (PMID 27188386)
- [NOG protein co-treated with Phenylmercuric Acetate co-treated with the compound co-treated with 4-(5-benzo(1,3)dioxol-5-yl-4-pyridin-2-yl-1H-imidazol-2-yl)benzamide] results in decreased expression of MCF2L mRNA (PMID 27188386)
- [NOG protein co-treated with trichostatin A co-treated with the compound co-treated with 4-(5-benzo(1,3)dioxol-5-yl-4-pyridin-2-yl-1H-imidazol-2-yl)benzamide] results in decreased expression of MCF2L mRNA (PMID 27188386)
- [NOG protein co-treated with Valproic Acid co-treated with the compound co-treated with 4-(5-benzo(1,3)dioxol-5-yl-4-pyridin-2-yl-1H-imidazol-2-yl)benzamide] results in decreased expression of MCF2L mRNA (PMID 27188386)
- [NOG protein co-treated with Phenylmercuric Acetate co-treated with the compound co-treated with 4-(5-benzo(1,3)dioxol-5-yl-4-pyridin-2-yl-1H-imidazol-2-yl)benzamide] results in increased expression of MCFD2 mRNA (PMID 27188386)
- Acetylcysteine inhibits the reaction [the compound results in decreased expression of MCL1 protein] (PMID 31900833)
- [NOG protein co-treated with Phenylmercuric Acetate co-treated with the compound co-treated with 4-(5-benzo(1,3)dioxol-5-yl-4-pyridin-2-yl-1H-imidazol-2-yl)benzamide] results in decreased expression of MCM2 mRNA (PMID 27188386)
- [NOG protein co-treated with Valproic Acid co-treated with the compound co-treated with 4-(5-benzo(1,3)dioxol-5-yl-4-pyridin-2-yl-1H-imidazol-2-yl)benzamide] results in decreased expression of MCM3AP mRNA (PMID 27188386)
- [NOG protein co-treated with Phenylmercuric Acetate co-treated with the compound co-treated with 4-(5-benzo(1,3)dioxol-5-yl-4-pyridin-2-yl-1H-imidazol-2-yl)benzamide] results in decreased expression of MCM3AP-AS1 mRNA (PMID 27188386)
- [NOG protein co-treated with trichostatin A co-treated with the compound co-treated with 4-(5-benzo(1,3)dioxol-5-yl-4-pyridin-2-yl-1H-imidazol-2-yl)benzamide] results in decreased expression of MCM3AP-AS1 mRNA (PMID 27188386)
- [NOG protein co-treated with Phenylmercuric Acetate co-treated with the compound co-treated with 4-(5-benzo(1,3)dioxol-5-yl-4-pyridin-2-yl-1H-imidazol-2-yl)benzamide] results in decreased expression of MCM5 mRNA (PMID 27188386)
- [NOG protein co-treated with Phenylmercuric Acetate co-treated with the compound co-treated with 4-(5-benzo(1,3)dioxol-5-yl-4-pyridin-2-yl-1H-imidazol-2-yl)benzamide] results in decreased expression of MCM6 mRNA (PMID 27188386)
- [NOG protein co-treated with mercuric bromide co-treated with the compound co-treated with 4-(5-benzo(1,3)dioxol-5-yl-4-pyridin-2-yl-1H-imidazol-2-yl)benzamide] results in decreased expression of MCM7 mRNA (PMID 27188386)
- [NOG protein co-treated with p-Chloromercuribenzoic Acid co-treated with the compound co-treated with 4-(5-benzo(1,3)dioxol-5-yl-4-pyridin-2-yl-1H-imidazol-2-yl)benzamide] results in decreased expression of MCM7 mRNA (PMID 27188386)
- [NOG protein co-treated with Phenylmercuric Acetate co-treated with the compound co-treated with 4-(5-benzo(1,3)dioxol-5-yl-4-pyridin-2-yl-1H-imidazol-2-yl)benzamide] results in decreased expression of MCM7 mRNA (PMID 27188386)
- [NOG protein co-treated with belinostat co-treated with the compound co-treated with 4-(5-benzo(1,3)dioxol-5-yl-4-pyridin-2-yl-1H-imidazol-2-yl)benzamide] results in increased expression of MCOLN3 mRNA (PMID 27188386)
- [NOG protein co-treated with entinostat co-treated with the compound co-treated with 4-(5-benzo(1,3)dioxol-5-yl-4-pyridin-2-yl-1H-imidazol-2-yl)benzamide] results in increased expression of MCOLN3 mRNA (PMID 27188386)
- [NOG protein co-treated with mercuric bromide co-treated with the compound co-treated with 4-(5-benzo(1,3)dioxol-5-yl-4-pyridin-2-yl-1H-imidazol-2-yl)benzamide] results in increased expression of MCOLN3 mRNA (PMID 27188386)
- [NOG protein co-treated with Panobinostat co-treated with the compound co-treated with 4-(5-benzo(1,3)dioxol-5-yl-4-pyridin-2-yl-1H-imidazol-2-yl)benzamide] results in increased expression of MCOLN3 mRNA (PMID 27188386)
- [NOG protein co-treated with p-Chloromercuribenzoic Acid co-treated with the compound co-treated with 4-(5-benzo(1,3)dioxol-5-yl-4-pyridin-2-yl-1H-imidazol-2-yl)benzamide] results in increased expression of MCOLN3 mRNA (PMID 27188386)
- [NOG protein co-treated with Phenylmercuric Acetate co-treated with the compound co-treated with 4-(5-benzo(1,3)dioxol-5-yl-4-pyridin-2-yl-1H-imidazol-2-yl)benzamide] results in increased expression of MCOLN3 mRNA (PMID 27188386)
- [NOG protein co-treated with trichostatin A co-treated with the compound co-treated with 4-(5-benzo(1,3)dioxol-5-yl-4-pyridin-2-yl-1H-imidazol-2-yl)benzamide] results in increased expression of MCOLN3 mRNA (PMID 27188386)
- [NOG protein co-treated with Valproic Acid co-treated with the compound co-treated with 4-(5-benzo(1,3)dioxol-5-yl-4-pyridin-2-yl-1H-imidazol-2-yl)benzamide] results in increased expression of MCOLN3 mRNA (PMID 27188386)
- [NOG protein co-treated with Phenylmercuric Acetate co-treated with the compound co-treated with 4-(5-benzo(1,3)dioxol-5-yl-4-pyridin-2-yl-1H-imidazol-2-yl)benzamide] results in decreased expression of MCPH1 mRNA (PMID 27188386)
- [NOG protein co-treated with Valproic Acid co-treated with the compound co-treated with 4-(5-benzo(1,3)dioxol-5-yl-4-pyridin-2-yl-1H-imidazol-2-yl)benzamide] results in decreased expression of MCPH1 mRNA (PMID 27188386)
- [NOG protein co-treated with entinostat co-treated with the compound co-treated with 4-(5-benzo(1,3)dioxol-5-yl-4-pyridin-2-yl-1H-imidazol-2-yl)benzamide] results in increased expression of MCRIP2 mRNA (PMID 27188386)
- [NOG protein co-treated with mercuric bromide co-treated with the compound co-treated with 4-(5-benzo(1,3)dioxol-5-yl-4-pyridin-2-yl-1H-imidazol-2-yl)benzamide] results in increased expression of MCTP1 mRNA (PMID 27188386)
- [NOG protein co-treated with p-Chloromercuribenzoic Acid co-treated with the compound co-treated with 4-(5-benzo(1,3)dioxol-5-yl-4-pyridin-2-yl-1H-imidazol-2-yl)benzamide] results in increased expression of MCTP1 mRNA (PMID 27188386)
- [NOG protein co-treated with Phenylmercuric Acetate co-treated with the compound co-treated with 4-(5-benzo(1,3)dioxol-5-yl-4-pyridin-2-yl-1H-imidazol-2-yl)benzamide] results in increased expression of MCTP1 mRNA (PMID 27188386)
- [NOG protein co-treated with entinostat co-treated with the compound co-treated with 4-(5-benzo(1,3)dioxol-5-yl-4-pyridin-2-yl-1H-imidazol-2-yl)benzamide] results in decreased expression of MCUB mRNA (PMID 27188386)
- [NOG protein co-treated with Panobinostat co-treated with the compound co-treated with 4-(5-benzo(1,3)dioxol-5-yl-4-pyridin-2-yl-1H-imidazol-2-yl)benzamide] results in decreased expression of MCUB mRNA (PMID 27188386)
- [NOG protein co-treated with Phenylmercuric Acetate co-treated with the compound co-treated with 4-(5-benzo(1,3)dioxol-5-yl-4-pyridin-2-yl-1H-imidazol-2-yl)benzamide] results in decreased expression of MCUB mRNA (PMID 27188386)
- [NOG protein co-treated with trichostatin A co-treated with the compound co-treated with 4-(5-benzo(1,3)dioxol-5-yl-4-pyridin-2-yl-1H-imidazol-2-yl)benzamide] results in decreased expression of MCUB mRNA (PMID 27188386)
- [NOG protein co-treated with Panobinostat co-treated with the compound co-treated with 4-(5-benzo(1,3)dioxol-5-yl-4-pyridin-2-yl-1H-imidazol-2-yl)benzamide] results in increased expression of MDFIC mRNA (PMID 27188386)
- [NOG protein co-treated with Phenylmercuric Acetate co-treated with the compound co-treated with 4-(5-benzo(1,3)dioxol-5-yl-4-pyridin-2-yl-1H-imidazol-2-yl)benzamide] results in increased expression of MDFIC mRNA (PMID 27188386)
- [NOG protein co-treated with trichostatin A co-treated with the compound co-treated with 4-(5-benzo(1,3)dioxol-5-yl-4-pyridin-2-yl-1H-imidazol-2-yl)benzamide] results in increased expression of MDFIC mRNA (PMID 27188386)
- [NOG protein co-treated with Valproic Acid co-treated with the compound co-treated with 4-(5-benzo(1,3)dioxol-5-yl-4-pyridin-2-yl-1H-imidazol-2-yl)benzamide] results in increased expression of MDFIC mRNA (PMID 27188386)
- [NOG protein co-treated with Vorinostat co-treated with the compound co-treated with 4-(5-benzo(1,3)dioxol-5-yl-4-pyridin-2-yl-1H-imidazol-2-yl)benzamide] results in increased expression of MDFIC mRNA (PMID 27188386)

Compound: dorsomorphin (MeSH C516138)
